FAD(3-)
Type: chemical
Organism: Homo sapiens
Identifier: CHEBI:57692

Targets:
- FAD(3-) (chemical) is a component of ETF (complex). PMID 33450351
- FAD(3-) (chemical) up-regulates the quantity of FADH2(2-) (small molecule) as its precursor. PMID 21237683, PMID 20490924